Valine, leucine and isoleucine degradation; rn00630 Glyoxylate and dicarboxylate metabolism; rn00640 Propanoate metabolism; rn00720 Carbon fixation pathways in prokaryotes; rn01100 Metabolic pathways; rn01120 Microbial metabolism in diverse environments; rn01200 Carbon metabolism in Acinetobacter baumannii ATCC 19606 = CIP 70.34 = JCM 6841
Subsystem of Curated model of A. baumannii ATCC 19606 (BioModels MODEL2406250008), a genome-scale metabolic model of Acinetobacter baumannii ATCC 19606 = CIP 70.34 = JCM 6841. It holds 1 reaction and 1 gene.

1. Propanoyl-CoA:carbon-dioxide ligase (ADP-forming) (R01859), EC 6.4.1.3
   ATP + Propanoyl-CoA + HCO3- => ADP + Orthophosphate + (S)-Methylmalonyl-CoA  (cytoplasm)
   Genes: PROKKA_01636